Usp9x (ubiquitin specific peptidase 9, X chromosome)
Mus musculus, PhosphoSitePlus regulatory sites

Protein type: DEUBIQUITINASE; EC 3.4.19.12; Protease; Ubiquitin conjugating system; Ubiquitin-specific protease
UniProt: P70398

Modified sites with a known effect (1):
- S1600 phosphorylation: SDVDDDMsGDEKQDN | domain UCH | function: enzymatic activity, induced | PMID 26936881
